Automatic matches of the figure's words to Homo sapiens gene names (unchecked): SMAD2, SMAD3, SMAD4, AN, IL33
Automatic matches of the figure's words to Mus musculus gene names (unchecked): Smad2, Smad3, Smad4

Caption: The TGF-β signaling pathway, SCC mouse model, and models of IL-33 extracellular release. (A) A summary of the TGF-β signaling pathway. TGF-β is translated as larger polypeptides and proteolytically cleaved in TGF-β-producing cells. After secretion, TGF-β is sequestered in the ECM as a latent complex. The release of TGF-β ligand is regulated by diverse mechanisms, including protease-mediated cleavage of latent associated protein (LAP), low pH, reactive oxygen species, and conformational changes of LAP by Arg-Gly-Asp (RGD)-binding integrins []. TGF-β binds and brings together two transmembrane serine–threonine kinases, TGF-β receptor I (TβRI) and II (TβRII). The receptor complex propagates the signal by phosphorylating intracellular substrates. The canonical downstream effectors are SMAD2 and SMAD3. Phosphorylated SMAD2/3 can complex with SMAD4, translocate to the nucleus, and form an active transcription factor by binding to the specific DNA sequence called SMAD-binding elements (SBEs). Additionally, TGF-β activates SMAD-independent, non-canonical pathways, including PI3K/Akt, MAPK (ERK, JNK, and p38), and Rho/Rho kinase pathways. (B) Schematic illustration of epidermis-specific lentiviral transduction and HRAS-driven SCC mouse model. Lentiviral vectors (LVs) are injected into the amniotic fluid surrounding the TetO-Hras, Rosa-YFP transgenic mouse embryo to transduce the epidermal progenitor cells. Postnatally, doxycycline administration induces HRAS-driven SCC (green), in which TGF-β-responding tumor cells are detected by the reporter protein expression (red). (C) Regulation of the extracellular release of IL-33. After necrotic cell death, full-length IL-33 is released from the nuclei of IL-33-producing cells. Additionally, a cell death-independent, mechanical stress-induced release of IL-33 has been reported []. (D) Our group found that NRF2Hi, TGF-β-responding tumor cells in invasive SCC show cytoplasmic translocation of IL-33, which was correlated with the accumulation of FcεRIα+ and the IL-33 receptor ST2+ macrophages in the stroma.
Paper: An emerging role for cellular crosstalk in the cancer stem cell niche. Naoki Oshimori, et al. J Pathol. ;254(4):384-394. PMC9575701, F3
Pathway figure: An emerging role for cellular crosstalk in the cancer stem cell niche
